Organism: Homo sapiens

Regulation collected from pathway and interaction resources:
1. Signalling regulators without a cited paper, each activates [this gene product]: CSF3 [Wang]
2. Signalling regulators without a cited paper, each inhibits [this gene product]: GUCA2A [Wang]
3. NFKB1 complex induces transcription of [this gene product] [ExTRI, NTNU.Curated, TRRUST; PMID 18764868, 19908244]
4. NFKB1+NFKB2 complex induces transcription of [this gene product] [ExTRI, NTNU.Curated, TRRUST; PMID 18764868, 19908244]
5. NFKB1+REL complex induces transcription of [this gene product] [ExTRI, NTNU.Curated, TRRUST; PMID 18764868, 19908244]
6. NFKB1+RELA complex induces transcription of [this gene product] [ExTRI, NTNU.Curated, TRRUST; PMID 18764868, 19908244]
7. NFKB1+RELB complex induces transcription of [this gene product] [ExTRI, NTNU.Curated, TRRUST; PMID 18764868, 19908244]
8. NFKB2 complex induces transcription of [this gene product] [ExTRI, NTNU.Curated, TRRUST; PMID 18764868, 19908244]
9. NFKB2+REL complex induces transcription of [this gene product] [ExTRI, NTNU.Curated, TRRUST; PMID 18764868, 19908244]
10. NFKB2+RELA complex induces transcription of [this gene product] [ExTRI, NTNU.Curated, TRRUST; PMID 18764868, 19908244]
11. NFKB2+RELB complex induces transcription of [this gene product] [ExTRI, NTNU.Curated, TRRUST; PMID 18764868, 19908244]
12. REL complex induces transcription of [this gene product] [ExTRI, NTNU.Curated, TRRUST; PMID 18764868, 19908244]
13. RELA complex induces transcription of [this gene product] [ExTRI, NTNU.Curated, TRRUST; PMID 18764868, 19908244]
14. RELA (Transcription factor p65) induces transcription of [this gene product] [ExTRI, NTNU.Curated, TRRUST, DoRothEA confidence D; PMID 18764868, 19908244]
15. RELA+RELB complex induces transcription of [this gene product] [ExTRI, NTNU.Curated, TRRUST; PMID 18764868, 19908244]
16. RELB complex induces transcription of [this gene product] [ExTRI, NTNU.Curated, TRRUST; PMID 18764868, 19908244]
17. REL+RELA complex induces transcription of [this gene product] [ExTRI, NTNU.Curated, TRRUST; PMID 18764868, 19908244]
18. REL+RELB complex induces transcription of [this gene product] [ExTRI, NTNU.Curated, TRRUST; PMID 18764868, 19908244]
19. MEF2C (Myocyte-specific enhancer factor 2C) induces transcription of [this gene product] [Pavlidis2021; PMID 28115742]
20. NFKB1 (Nuclear factor NF-kappa-B p105 subunit) induces transcription of [this gene product] [TRRUST, DoRothEA confidence D; PMID 18764868]
21. hsa-miR-486 targets the mRNA of [this gene product] [miRTarBase; PMID 21415212]
22. Binding partners, no direction known: LDLRAD1 [HuRI, IntAct; PMID 25416956, 31515488, 32296183]

Intercellular roles and location: adhesion, ecm, intracellular, matrix adhesion, secreted

Target: OLFM4
Identifier: Q6UX06
Protein name: Olfactomedin-4